# ADA2 regulon

Organism: Saccharomyces cerevisiae S288c
Source: YEASTRACT+
Targets: 139 genes: 0 with DNA binding evidence, 139 with expression evidence, 0 with both
Sign: positive means that the factor raises the gene's expression

Microarray analysis - WT vs TF Deletion (indirect evidence; Reimand 2010, PMID 20385592). Strain BY4741; S288C; R1158. Condition: Standard YPD conditions Dataset ewxtracted from The Longhorn Array Database (LAD). Transcription factor gene deletion. Genes negatively regulated (44):
PHO5, RPL41A, MRPL1, PHM6, MFA1, SOM1, ZRT1, YBP2, OLE1, CGR1, YGR064W, FHN1, YCH1, NOP10, SPL2, PHO12, DPH1, TIR3, TIM8, YLR255C, YML084W, MRPL39, MSS1, RCH1, TOM7,
IZH2, TOM6, TMA16, FIT2, NIP7, RTC6, YPL162C, YPL077C, MRX11, ERV2, YPR050C, MAK3, YPR053C, POP5, PHO11, NRG2, PRY1, ICS3, NET1

Microarray analysis - WT vs TF Deletion (indirect evidence; Reimand 2010, PMID 20385592). Strain BY4741; S288C; R1158. Condition: Standard YPD conditions Dataset ewxtracted from The Longhorn Array Database (LAD). Transcription factor gene deletion. Genes positively regulated (95):
CHA1, CDC39, AHA1, YDR222W, SWA2, YFL068W, PEX14, NBP35, PYC1, BUD9, LSB1, YGR137W, APL6, YRF1-3, YHL050C, ERG11, ARG4, YCK1, ARO9, YHR217C, YHR219W, UBP7, AXL2, ASG1, TIM44,
BAR1, KCH1, CWP1, SSA2, ADE16, MLO50, APC2, TOS4, CPR6, YLR217W, NMA1, YRF1-4, ERO1, YOX1, YMR027W, MSN2, ARG7, FDO1, EAR1, DDR48, YMR173W-A, HSC82, CLN1, GAS3, YRF1-6,
PCL1, YGP1, FKH2, YDJ1, SIS1, CIT1, PFK27, MCH4, NDJ1, MSH2, CSI2, PET127, STI1, HIR2, WHI2, CYT1, MSA1, CDC21, PTC5, MCT1, DSE3, YOR296W, FAA1, MYO2, SCD5,
MRS6, NDD1, YRF1-7, CLN2, HSP82, GIP3, VPS30, BRO1, GCR1, RGL1, ALD6, SVL3, SWI1, SEC8, URN1, KRE6, YAR064W, YBL113C, SLA1, KAR2

Systematic name: YDR448W
Product: chromatin-binding transcription regulator ADA2
